Synthetic Pathway for the Transesterification of QSF with DMC (QSF-Cb) in Stage A Resin, and the Carbamation Reaction of QSF-Cb with DA (TANIPU-DA) and Nucleophilic Crosslinking of TANIPU-DA with TD (TANIPU-DA-TD) in Stage B Resin
Tuning Polyphenols for Thermosetting Wood Adhesives:
Class ‘A1’ Non-Isocyanate Polyurethanes from Condensed
Tannins. Gopakumar Sivasankarapillai, et al. J Agric Food Chem. 2025 Jun 27;73(27). PMC12257505, F1
